Reaction: H2O2 + Caffeate <-> 2 H2O + Oxidized donor (SABIO-RK)
MetaNetX Reaction: MNXR133113

Phanerochaete chrysosporium: lignin peroxidase (EC 1.11.1.14).
  H2O2 + Caffeate => H2O + Oxidized donor; rate law Michaelis-Menten; pH 3.5; concentration(H2O2) 0.0003 M, concentration(unknown compound) 2e-07 M, kcat 38 ± 3 s^-1, concentration(Caffeate) 0 to 0.002 M, Km(Caffeate) 0.00022 ± 4e-05 M
  Caffeate + H2O2 => H2O + Oxidized donor; rate law Michaelis-Menten; pH 3.5; concentration(unknown compound) 5e-07 M, concentration(H2O2) 1e-06 M, kcat 16 ± 1 s^-1, Km(Caffeate) 2e-05 ± 6e-06 M, concentration(Caffeate) 0 to 0.001 M